glucosinolate biosynthesis from phenylalanine

Organisms with evidence: Arabidopsis thaliana, Brassica napus
Source: PlantCyc 17.0

Identifier: PWY-2821
Pathway class: Glucosinolate Biosynthesis
Expected taxonomic range: Brassicales
References: PMID 12049923, 15358770, 14871316, 19483696, 10799553, 11553739, 12060294

Summary:
Glucosinolates are nitrogen and sulfur containing secondary metabolites found mainly in the order Capparales, which includes crop plants such as oilseed rape, and the model plant Arabidopsis of the Brassicaceae family. Glucosinolates play an important role in plant defense. They also give the typical sharp taste and odor to many members of the Brassicaceae family such as mustard. Glucosinolates are derived from amino acids including methionine, phenylalanine and tyrosine, and tryptophan, and are grouped into aliphatic, aromatic, and indolic glucosinolates, respectively. Most of our knowledge on glucosinolate metabolism came from studies in Arabidopsis. Arabidopsis accumulates over 30 different glucosinolates, of which the majority are aliphatic glucosinolates derived from chain elongated methionine (range from homomethionine to hexahomomethionine). The profile of these glucosinolates varies a lot among Arabidopsis ecotypes, a result of allelic variation of the genes involved in glucosinolate biosynthesis. The conversion of aldoxime to thiohydroximate in glucosinolate biosynthesis involves the incorporation of reduced sulfur. Cysteine was previously suggested to be the sulfur-donor. Recent evidence indicates, however, glutathione is more likely to be the sulfur-donating molecule [PMID 19483696].

Steps:
1. L-phenylalanine + dioxygen + a reduced [NADPH-hemoprotein reductase] => N-hydroxy-L-phenylalanine + an oxidized [NADPH-hemoprotein reductase] + H2O + H+ (RXN-12066)
   enzyme: L-phenylalanine monooxygenase [Arabidopsis thaliana], encoded by CYP79A2 (AT5G05260). Note: CYP79A2 has a narrow substrate specificity. Neither tyrosine, tryptophan, methionine, nor homophenylalanine is metabolized by it. Tween 80, at a final concentration of 0.083% (v/v) stimulates the enzyme activity by 1.5 fold. Reduced glutathione, at a final concentration of 3 mM, also stimulates the enzyme activity.
2. N-hydroxy-L-phenylalanine + dioxygen + a reduced [NADPH-hemoprotein reductase] => N,N-dihydroxy-L-phenylalanine + an oxidized [NADPH-hemoprotein reductase] + H2O (RXN-12067)
   enzyme: N-hydroxy-L-phenylalanine monooxygenase [Arabidopsis thaliana], encoded by CYP79A2 (AT5G05260). Note: CYP79A2 has a narrow substrate specificity. Neither tyrosine, tryptophan, methionine, nor homophenylalanine is metabolized by it. Tween 80, at a final concentration of 0.083% (v/v) stimulates the enzyme activity by 1.5 fold. Reduced glutathione, at a final concentration of 3 mM, also stimulates the enzyme activity.
3. H+ + N,N-dihydroxy-L-phenylalanine => (E)-phenylacetaldehyde oxime + CO2 + H2O (RXN-12068)
   enzyme: N,N-dihydroxy-L-phenylalanine decarboxylase [Arabidopsis thaliana], encoded by CYP79A2 (AT5G05260). Note: CYP79A2 has a narrow substrate specificity. Neither tyrosine, tryptophan, methionine, nor homophenylalanine is metabolized by it. Tween 80, at a final concentration of 0.083% (v/v) stimulates the enzyme activity by 1.5 fold. Reduced glutathione, at a final concentration of 3 mM, also stimulates the enzyme activity.
4. (E)-phenylacetaldehyde oxime + dioxygen + a reduced [NADPH-hemoprotein reductase] => 1-aci-nitro-2-phenylethane + an oxidized [NADPH-hemoprotein reductase] + H2O (EC 1.-.-.-; RXN-11412)
   enzyme: CYP83B1 monooxygenase [Arabidopsis thaliana], gene not recorded; evidence: PMID 12970475, 11553739, 11158532. Note: Both CYP83B1 and CYP83A1 can metabolize aldoximes and produce corresponding thiohydroxamic acids. CYP83B1 more efficiently metabolizes tryptophan-derived aldoximes, whereas CYP83A1 more efficiently metabolizes aldoximes derived from chain-elongated methionine.
   enzyme: CYP83A1 phenylacetaldoxime monooxygenase [Arabidopsis thaliana], gene not recorded (protein CYP83A1 monooxygenase); evidence: PMID 11158532, 12970475, 11553739, 12049923. Note: CYP83A1 metabolizes aldoximes derived from chain-elongated methionine. The Km for these aliphatic aldoximes is in the range of 20 to 150 uM. Both CYP83A1 and CYP83B1 metabolize phenylacetaldoxime. However phenylacetaldoxime is a better substrate for CYP83B1. The Km of CYP83A1 for phenylacetaldoxime is 3-fold higher than that of CYP83B1. The catalytic efficiency (Kcat/Km) of CYP83B1 is 6 times higher than that of CYP83A1. The reaction is thought to involve a carbon-sulfur lyase to form the thiohydroximate from the intermediate alkylthiohydroximate.
5. 1-aci-nitro-2-phenylethane + glutathione => (Z)-1-(glutathion-S-yl)-N-hydroxy-2-phenylethan-1-imine + H2O (RXN-11420; spontaneous)
6. (Z)-1-(glutathion-S-yl)-N-hydroxy-2-phenylethan-1-imine + H2O => (Z)-1-(L-cysteinyglycin-S-yl)-N-hydroxy-2-phenylethan-1-imine + L-glutamate (EC 3.4.19.16; RXN-11428)
   enzyme: phenylacetohydroximoyl-glutathione gamma-glutamyl peptidase [Arabidopsis thaliana], encoded by AT4G30530; evidence: PMID 19483696. Note: The Arabidopsis gamma-glutamyl peptidase GGP1 (At4G30530) was expressed in E. coli. The recombinant protein was purified. In vitro assay proved enzyme activity with the glutathione-conjugate substrate. In planta, GGP1 is highly co-expressed with the other glucosinolate biosynthetic genes CYP83B1 and SUR1.
7. (Z)-1-(L-cysteinyglycin-S-yl)-N-hydroxy-2-phenylethan-1-imine + H2O => (Z)-1-(L-cystein-S-yl)-N-hydroxy-2-phenylethan-1-imine + glycine (EC 3.4.13.23; RXN-19591)
   no enzyme is linked to this step in the database
8. (Z)-1-(L-cystein-S-yl)-N-hydroxy-2-phenylethan-1-imine + H2O => (Z)-2-phenyl-1-thioacetohydroximate + pyruvate + ammonium + 2 H+ (EC 4.4.1.13; RXN-8054)
   enzyme: alkylthiohydroximate C-S lyase [Arabidopsis thaliana], encoded by AT2G20610; evidence: PMID 14871316. Note: Three lines of evidence were shown to indicate SUR1 is a C-S lyase in glucosinolate biosynthesis: 1) in vivo feeding experiment to the SUR1 mutant plant with p-hydroxyphenylacetaldoxime accumulated the expected C-S lyase substrate S-(p-hydroxyphenylacetohydroximoyl)-L-cysteine; 2) the SUR1 mutant accumulates much less of all glucosinolates measured, compared with the wild type plants, including methionine-, tryptophan- and phenylalanine-derived glucosinolates. It indicates that SUR1 is involved in the C-S lyase step for all glucosinolate biosynthesis; 3) the enzyme activity was further confirmed with the recombinant protein in E. coli, with a commonly used C-S lyase substrate djenkolic acid.
9. (Z)-1-(L-cysteinyglycin-S-yl)-N-hydroxy-2-phenylethan-1-imine + H2O => H+ + (Z)-2-phenyl-1-thioacetohydroximate + L-seryl-glycine (EC 4.4.1; RXN-11436)
   enzyme: alkylthiohydroximate C-S lyase [Arabidopsis thaliana], encoded by AT2G20610; evidence: PMID 14871316. Note: Three lines of evidence were shown to indicate SUR1 is a C-S lyase in glucosinolate biosynthesis: 1) in vivo feeding experiment to the SUR1 mutant plant with p-hydroxyphenylacetaldoxime accumulated the expected C-S lyase substrate S-(p-hydroxyphenylacetohydroximoyl)-L-cysteine; 2) the SUR1 mutant accumulates much less of all glucosinolates measured, compared with the wild type plants, including methionine-, tryptophan- and phenylalanine-derived glucosinolates. It indicates that SUR1 is involved in the C-S lyase step for all glucosinolate biosynthesis; 3) the enzyme activity was further confirmed with the recombinant protein in E. coli, with a commonly used C-S lyase substrate djenkolic acid.
   follows step 6
10. UDP-α-D-glucose + (Z)-2-phenyl-1-thioacetohydroximate => desulfoglucotropaeolin + UDP (EC 2.4.1.195; 2.4.1.195-RXN)
   enzyme: UDP-glucose:phenylacetothiohydroximate glucosyltransferase [Brassica napus], gene not recorded; inhibited by Cu2+, Zn2+, Co2+
   enzyme: UDP-glucose:thiohydroximate S-glucosyltransferase [Arabidopsis thaliana], encoded by AT1G24100; evidence: PMID 15584955. Note: The recombinant enzyme was in vitro assayed with the commercially available substrate phenylacetothiohydroximate. And the product was confirmed as the expected desulfobenzylglucosinolate. UGT74B1 does not act with IAA, or salicylic acid. The UGT74B1 mutant accumulates less than half of all glucosinolates measured, compared with the wild type plants, including methionine-, tryptophan- and phenylalanine-derived glucosinolates. It indicates that UGT74B1 is involved in the glucosylation step for all glucosinolate biosynthesis.
   follows step 8
11. desulfoglucotropaeolin + 3'-phosphoadenylyl-sulfate => adenosine 3',5'-bisphosphate + H+ + glucotropaeolin (EC 2.8.2.24; RXN-4606)
   enzyme: benzyldesulfoglucosinolate sulfotransferase [Arabidopsis thaliana], encoded by AtSOT18 (AT1G74090); located in cytoplasm; evidence: PMID 15358770, 16367753, 19077143. Note: Three sulfotransferases have been identified to specifically catalyze the sulfo transferring reaction involved in glucosinolate biosynthesis. Substrate specificity varies among the three genes in the same ecotype (C24) and between ecotypes (C24 versus Col). AtSOT16 (C24) has broad substrate specificities. Tryptophan and phenylalanine-derived desulfoglucosinolates (desulfoGS) are the best substrates. Also accepts methionine-derived desulfoGS of chain length C3, C4, C5, C6, C7 and C8, although at much lower activities. AtSOT17 (C24) has narrow substrate specificities. Does not act upon tryptophan-derived desulfoGS. Phenylalanine-derived benzyldesulfoglucosinolate is the best substrate. Also accepts methionine derived desulfoGS but has a strong preference for longer side chains, C6, C7 and C8. AtSOT18 (C24) also has narrow substrate specificities. Does not act upon tryptophan-derived desulfoGS. Accepts phenylalanine-derived desulfoGS. Also accepts methionine derived desulfoGS but has a strong preference of longer side chains, C6, C7 and C8. AtSOT18 (Col) has broad substrate specificities with trytophan, phenylalanine and methionine-derived desulfoGS. Here the enzyme data of AtSOT18 came from the Col ecotype.
   enzyme: benzyl-desulfoglucosinolate sulfotransferase [Arabidopsis thaliana], encoded by AtSOT16 (AT1G74100); located in cytoplasm; evidence: PMID 15358770, 16367753, 19077143. Note: Three sulfotransferases have been identified to specifically catalyze the sulfo transferring reaction involved in glucosinolate biosynthesis. Substrate specificity varies among the three genes in the same ecotype (C24) and between ecotypes (C24 versus Col). AtSOT16 (C24) has broad substrate specificities. Tryptophan and phenylalanine-derived desulfoglucosinolates (desulfoGS) are the best substrates. Also accepts methionine-derived desulfoGS of chain length C3, C4, C5, C6, C7 and C8, although at much lower activities. AtSOT17 (C24) has narrow substrate specificities. Does not act upon tryptophan-derived desulfoGS. Phenylalanine-derived benzyldesulfoglucosinolate is the best substrate. Also accepts methionine derived desulfoGS but has a strong preference for longer side chains, C6, C7 and C8. AtSOT18 (C24) also has narrow substrate specificities. Does not act upon tryptophan-derived desulfoGS. Accepts phenylalanine-derived desulfoGS. Also accepts methionine derived desulfoGS but has a strong preference of longer side chains, C6, C7 and C8. AtSOT18 (Col) has broad substrate specificities with trytophan, phenylalanine and methionine-derived desulfoGS. Here, the enzyme data of AtSOT16 came from the C24 ecotype.
   enzyme: benzyldesulfoglucosinolate sulfotransferase [Arabidopsis thaliana], encoded by AtSOT17 (AT1G18590); located in cytoplasm; evidence: PMID 15358770, 16367753, 19077143. Note: Three sulfotransferases have been identified to specifically catalyze the sulfo transferring reaction involved in glucosinolate biosynthesis. Substrate specificity varies among the three genes in the same ecotype (C24) and between ecotypes (C24 versus Col). AtSOT16 (C24) has broad substrate specificities. Tryptophan and phenylalanine-derived desulfoglucosinolates (desulfoGS) are the best substrates. Also accepts methionine-derived desulfoGS of chain length C3, C4, C5, C6, C7 and C8, although at much lower activities. AtSOT17 (C24) has narrow substrate specificities. Does not act upon tryptophan-derived desulfoGS. Phenylalanine-derived benzyldesulfoglucosinolate is the best substrate. Also accepts methionine derived desulfoGS but has a strong preference for longer side chains, C6, C7 and C8. AtSOT18 (C24) also has narrow substrate specificities. Does not act upon tryptophan-derived desulfoGS. Accepts phenylalanine-derived desulfoGS. Also accepts methionine derived desulfoGS but has a strong preference of longer side chains, C6, C7 and C8. AtSOT18 (Col) has broad substrate specificities with trytophan, phenylalanine and methionine-derived desulfoGS. Here the enzyme data of ATSOT17 came from the C24 ecotype.

Genes (7): CYP79A2, AT4G30530, AT2G20610, AT1G24100, AtSOT18, AtSOT16, AtSOT17
